MKKS (McKusick-Kaufman syndrome)
Signalling relations curated in SPIKE. Organism: Homo sapiens.

- Upstream: STUB1 inhibits (-) MKKS by ubiquitination [Hirayama 2008, PMID 18094050]
- Interacts with: TGIF1 (Y2H) [PMID 17145710]; PTN (IP) [PMID 16169070, 16713569]; STK16 (Y2H) [PMID 17145710, 17353931]; ICA1 (Y2H) [PMID 17145710, 17353931]